Caption: Proposed mechanism of action of protocatechuic acid (PA) against acne-associated pathogens and C. acnes-induced inflammation in HaCaT keratinocytes. PA isolated from black rice bran is capable of inhibiting acne-associated pathogens, including C. acnes and S. epidermidis, possibly by disruption and damage of bacterial cell membrane resulting in cell death. PA also suppresses the inflammatory response induced by C. acnes lysate via the NF-κB pathway leading to decreased expression of proinflammatory cytokines and signaling mediators
Paper: Identification of Protocatechuic acid as an anti-acne component in extracts of black rice bran. Yothin Teethaisong, et al. Sci Rep. 2025;15(NA). PMC12215146, F12
Pathway figure: Action of protocatechuic acid (PA) against acne-associated pathogens and C
